FAM83G: innate immunity interactions
Curated in InnateDB. Organism: Homo sapiens.

FAM83G interacts with SMAD2 (physical association). tandem affinity purification, keratinocyte, keratinocyte cell line, PMID 18729074; affinity chromatography technology, PMID 18729074
SMAD3 interacts with FAM83G (physical association). tandem affinity purification, keratinocyte, keratinocyte cell line, PMID 18729074; affinity chromatography technology, PMID 18729074